Glycan: Escherichia coli O126 O-antigen
KEGG glycan G12981
Also called: (Gal)1 (GlcNAc)1 (LFuc)1 (Man)1 (*)2

Properties:
- Composition: (Gal)1 (GlcNAc)1 (LFuc)1 (Man)1 (*)2

Classification:
- O-antigens > Escherichia

Cross-references:
- CCSD
- GlyTouCan: G03929WZ
- JCGGDB: JCGG-STR027648

References:
- Bhattacharyya T and Basu S. Structure of the O-specific side chain of the lipopolysaccharide from Escherichia coli O126. Carbohydr Res 254:221-8 (1994) PMID:7514096
